ELOVL1: innate immunity interactions
Curated in InnateDB. Organism: Homo sapiens.

- ELOVL1 interacts with TLR9 (physical association). unspecified method, PMID 17353931